A lipid-related gene of Homo sapiens (LIPID MAPS Proteome Database).

Summary: This gene encodes a member of the organic zwitterion transporter protein family which transports carnitine. The encoded protein has also been shown to transport anticancer drugs like bleomycin (PMID: 20037140) successful treatment has been correlated with the level of activity of this transporter in tumor cells. [provided by RefSeq, Dec 2011]
Reactome pathways: Organic cation transport; Organic cation/anion/zwitterion transport; SLC-mediated transmembrane transport; Transport of glucose and other sugars, bile salts and organic acids, metal ions and amine compounds
GO function: amine transmembrane transporter activity (IDA); carnitine transmembrane transporter activity (IDA); organic cation transmembrane transporter activity (IDA)
GO process: acid secretion (IDA); amine transport (IDA); carnitine transmembrane transport (IDA); carnitine transport (IDA); cell differentiation (IEA); multicellular organismal development (IEA); organic cation transport (IDA); single fertilization (IMP); sperm motility (IMP); spermatogenesis (IEA); transmembrane transport (TAS)
GO component: integral component of membrane (IDA); plasma membrane (TAS)
Domains: General substrate transporter; Major facilitator superfamily domain

Together, these records describe SLC22A16, solute carrier family 22 (organic cation/carnitine transporter), member 16 (Homo sapiens).